# BAFF signalling
Organism: Homo sapiens
Source: CellChatDB v2

Ligand -> receptor pairs (+ joins subunits):
- TNFSF13B -> TNFRSF17 (secreted signaling; KEGG: hsa04060)
- TNFSF13B -> TNFRSF13B (secreted signaling; KEGG: hsa04060)
- TNFSF13B -> TNFRSF13C (secreted signaling; KEGG: hsa04060)

Ligand-side genes: TNFSF13B (Tumor necrosis factor ligand superfamily member 13B)
Receptor genes: TNFRSF13B (Tumor necrosis factor receptor superfamily member 13B); TNFRSF13C (Tumor necrosis factor receptor superfamily member 13C); TNFRSF17 (Tumor necrosis factor receptor superfamily member 17)